Particulate Matter (part 29 of 42)
Mus musculus, Comparative Toxicogenomics Database, MeSH D052638

- [Air Pollutants results in increased abundance of Particulate Matter] which results in decreased expression of RXRA mRNA (PMID 34416640)
- [Air Pollutants results in increased abundance of Particulate Matter] which results in increased expression of RXRA mRNA (PMID 32579111)
- [Particulate Matter results in increased abundance of Nitrates] which results in increased expression of RXRB mRNA (PMID 35964746)
- [Air Pollutants results in increased abundance of Particulate Matter] which results in increased expression of RYR1 mRNA (PMID 32780721)
- [Soot results in increased abundance of Particulate Matter] which results in increased expression of RYR3 mRNA (PMID 37981204)
- [Particulate Matter results in increased abundance of Nitrates] which results in increased expression of S100A1 mRNA (PMID 35964746)
- [Particulate Matter results in increased abundance of Nitrates] which results in increased expression of S100A10 mRNA (PMID 35964746)
- [Air Pollutants results in increased abundance of Particulate Matter] which results in increased expression of S100A16 mRNA (PMID 32579111)
- [Air Pollutants results in increased abundance of Particulate Matter] which results in decreased expression of S100A4 mRNA (PMID 36008994)
- [S100A4 gene mutant form affects the susceptibility to Particulate Matter] which results in decreased expression of S100A4 mRNA (PMID 21222557, 21222557)
- [[Air Pollutants results in increased abundance of Particulate Matter] which co-treated with Ovalbumin] results in increased expression of S100A8 mRNA (PMID 32846909)
- [Air Pollutants results in increased abundance of Particulate Matter] which results in increased expression of S100A8 mRNA (PMID 32846909)
- [lipopolysaccharide, E coli O55-B5 co-treated with Particulate Matter] results in increased expression of S100A8 mRNA (PMID 15522845)
- [Vehicle Emissions results in increased abundance of Particulate Matter] which results in decreased expression of S100A8 mRNA (PMID 31568751)
- [[Air Pollutants results in increased abundance of Particulate Matter] which co-treated with Ovalbumin] results in increased expression of S100A9 mRNA (PMID 32846909)
- [Air Pollutants results in increased abundance of Particulate Matter] which results in increased expression of S100A9 mRNA (PMID 32846909)
- [lipopolysaccharide, E coli O55-B5 co-treated with Particulate Matter] results in increased expression of S100A9 mRNA (PMID 15522845)
- Particulate Matter promotes the reaction [lipopolysaccharide, E coli O55-B5 results in increased expression of S100A9 mRNA] (PMID 15522845)
- [Vehicle Emissions results in increased abundance of Particulate Matter] which results in decreased expression of S100A9 mRNA (PMID 31568751)
- [Air Pollutants results in increased abundance of Particulate Matter] which results in increased expression of S100B mRNA (PMID 32579111)
- [Particulate Matter results in increased abundance of Nitrates] which results in increased expression of S1PR4 mRNA (PMID 35964746)
- [[Air Pollutants results in increased abundance of Particulate Matter] which co-treated with Ovalbumin] results in increased expression of SAA3 mRNA (PMID 32846909)
- [Air Pollutants results in increased abundance of Particulate Matter] which results in increased expression of SAA3 mRNA (PMID 30682754, 36008994)
- [lipopolysaccharide, E coli O55-B5 co-treated with Particulate Matter] results in increased expression of SAA3 mRNA (PMID 15522845)
- [Particulate Matter co-treated with Antigens, Dermatophagoides] results in increased expression of SAA3 mRNA (PMID 34051097)
- [Particulate Matter results in increased abundance of Nitrates] which results in increased expression of SAE1 mRNA (PMID 35964746)
- [Air Pollutants results in increased abundance of Particulate Matter] which results in increased expression of SAFB mRNA (PMID 32579111)
- [Particulate Matter results in increased abundance of Nitrates] which results in increased expression of SAFB mRNA (PMID 35964746)
- [Particulate Matter results in increased abundance of Nitrates] which results in increased expression of SAFB2 mRNA (PMID 35964746)
- [Air Pollutants results in increased abundance of Particulate Matter] which results in increased expression of SAG mRNA (PMID 29883952)
- [Air Pollutants results in increased abundance of Particulate Matter] which results in increased expression of SAMD11 mRNA (PMID 34416640)
- [Particulate Matter results in increased abundance of Nitrates] which results in increased expression of SAMD14 mRNA (PMID 35964746)
- [Air Pollutants results in increased abundance of Particulate Matter] which results in increased expression of SAMD4B mRNA (PMID 32579111)
- [Air Pollutants results in increased abundance of Particulate Matter] which results in decreased expression of SAMD9L mRNA (PMID 29883952)
- [Particulate Matter results in increased abundance of Nitrates] which results in increased expression of SAMD9L mRNA (PMID 35964746)
- [Particulate Matter results in increased abundance of Nitrates] which results in increased expression of SAMM50 mRNA (PMID 35964746)
- [Particulate Matter results in increased abundance of Nitrates] which results in increased expression of SAP130 mRNA (PMID 35964746)
- [Particulate Matter results in increased abundance of Nitrates] which results in increased expression of SAP30BP mRNA (PMID 35964746)
- [Particulate Matter results in increased abundance of Nitrates] which results in increased expression of SAP30L mRNA (PMID 35964746)
- [Air Pollutants results in increased abundance of Particulate Matter] which results in increased expression of SAR1B mRNA (PMID 32579111)
- [Air Pollutants results in increased abundance of Particulate Matter] which results in increased expression of SARM1 mRNA (PMID 32579111)
- [Air Pollutants results in increased abundance of Particulate Matter] which results in increased expression of SARNP mRNA (PMID 32579111)
- [Particulate Matter results in increased abundance of Nitrates] which results in increased expression of SARNP mRNA (PMID 35964746)
- [Particulate Matter results in increased abundance of Nitrates] which results in increased expression of SARS1 mRNA (PMID 35964746)
- [Air Pollutants results in increased abundance of Particulate Matter] which results in increased expression of SART1 mRNA (PMID 32579111)
- [Particulate Matter results in increased abundance of Nitrates] which results in increased expression of SART1 mRNA (PMID 35964746)
- [Particulate Matter results in increased abundance of Nitrates] which results in increased expression of SART3 mRNA (PMID 35964746)
- [Particulate Matter results in increased abundance of Nitrates] which results in increased expression of SASH3 mRNA (PMID 35964746)
- [Particulate Matter results in increased abundance of Nitrates] which results in increased expression of SAV1 mRNA (PMID 35964746)
- [Air Pollutants results in increased abundance of Particulate Matter] which results in decreased expression of SAXO2 mRNA (PMID 34356074)
- [Particulate Matter results in increased abundance of Nitrates] which results in increased expression of SBF1 mRNA (PMID 35964746)
- [Air Pollutants results in increased abundance of Particulate Matter] which results in increased expression of SBK1 mRNA (PMID 32579111)
- [Particulate Matter results in increased abundance of Nitrates] which results in increased expression of SBK1 mRNA (PMID 35964746)
- [Air Pollutants results in increased abundance of Particulate Matter] which results in increased expression of SBK3 mRNA (PMID 29883952)
- [Air Pollutants results in increased abundance of Particulate Matter] which results in decreased expression of SBPL mRNA (PMID 29883952)
- [Air Pollutants results in increased abundance of Particulate Matter] which results in increased expression of SC5D mRNA (PMID 32579111)
- [Air Pollutants results in increased abundance of Particulate Matter] which results in increased expression of SCAF1 mRNA (PMID 32579111)
- [Particulate Matter results in increased abundance of Nitrates] which results in increased expression of SCAF1 mRNA (PMID 35964746)
- [Particulate Matter results in increased abundance of Nitrates] which results in increased expression of SCAF11 mRNA (PMID 35964746)
- [Air Pollutants results in increased abundance of Particulate Matter] which results in increased expression of SCAF4 mRNA (PMID 32579111)
- [Particulate Matter results in increased abundance of Nitrates] which results in increased expression of SCAF4 mRNA (PMID 35964746)
- [Particulate Matter results in increased abundance of Nitrates] which results in increased expression of SCAMP1 mRNA (PMID 35964746)
- [Particulate Matter results in increased abundance of Nitrates] which results in increased expression of SCAMP2 mRNA (PMID 35964746)
- [Air Pollutants results in increased abundance of Particulate Matter] which results in increased expression of SCAMP4 mRNA (PMID 32579111)
- [Air Pollutants results in increased abundance of Particulate Matter] which results in increased expression of SCAMP5 mRNA (PMID 32579111)
- [Vehicle Emissions results in increased abundance of Particulate Matter] which results in decreased expression of SCAMP5 mRNA (PMID 36246901)
- [Particulate Matter results in increased abundance of Nitrates] which results in increased expression of SCAND1 mRNA (PMID 35964746)
- [Air Pollutants results in increased abundance of Particulate Matter] which results in increased expression of SCAP mRNA (PMID 32579111)
- [Air Pollutants results in increased abundance of Particulate Matter] which results in decreased expression of SCARA3 mRNA (PMID 29883952)
- [Air Pollutants results in increased abundance of Particulate Matter] which results in decreased expression of SCARA5 mRNA (PMID 29883952)
- [[Air Pollutants results in increased abundance of Particulate Matter] which results in increased abundance of Magnetite Nanoparticles] which results in increased ubiquitination of and results in increased degradation of and results in decreased expression of SCARB1 protein (PMID 35913497)
- [Air Pollutants results in increased abundance of Particulate Matter] which results in increased expression of SCART2 mRNA (PMID 32846909)
- [Air Pollutants results in increased abundance of Particulate Matter] which results in increased expression of SCCPDH mRNA (PMID 32579111)
- [[Air Pollutants results in increased abundance of Particulate Matter] which co-treated with Ovalbumin] results in increased expression of SCD1 mRNA (PMID 32846909)
- [Air Pollutants results in increased abundance of Particulate Matter] which results in increased expression of SCD1 mRNA (PMID 32846909)
- N-(3,5-bis(trifluoromethyl)phenyl)-5-chloro-2-hydroxybenzamide inhibits the reaction [Particulate Matter results in increased expression of SCD1 protein] (PMID 29635361)
- [Air Pollutants results in increased abundance of Particulate Matter] which results in decreased expression of SCD3 mRNA (PMID 29883952)
- [Vehicle Emissions results in increased abundance of Particulate Matter] which results in decreased expression of SCD4 mRNA (PMID 30975218)
- [Air Pollutants results in increased abundance of Particulate Matter] which results in decreased expression of SCEL mRNA (PMID 36008994)
- [Air Pollutants results in increased abundance of Particulate Matter] which results in increased expression of SCMH1 mRNA (PMID 32579111)
- [Air Pollutants results in increased abundance of Particulate Matter] which results in decreased expression of SCN1B mRNA (PMID 29883952)
- [Air Pollutants results in increased abundance of Particulate Matter] which results in increased expression of SCN4B mRNA (PMID 32579111)
- [Vehicle Emissions results in increased abundance of Particulate Matter] which results in increased expression of SCN5A mRNA (PMID 34429070)
- [Particulate Matter results in increased abundance of Nitrates] which results in increased expression of SCP2 mRNA (PMID 35964746)
- [Air Pollutants results in increased abundance of Particulate Matter] which results in increased expression of SCPEP1 mRNA (PMID 29883952)
- [Particulate Matter results in increased abundance of Nitrates] which results in increased expression of SCPEP1 mRNA (PMID 35964746)
- [Air Pollutants results in increased abundance of Particulate Matter] which results in increased expression of SCRT2 mRNA (PMID 32579111)
- [Air Pollutants results in increased abundance of Particulate Matter] which results in increased expression of SCUBE1 mRNA (PMID 32579111)
- [Air Pollutants results in increased abundance of Particulate Matter] which results in increased expression of SCUBE2 mRNA (PMID 29883952)
- [Air Pollutants results in increased abundance of Particulate Matter] which results in increased expression of SCYL1 mRNA (PMID 32579111)
- [Air Pollutants results in increased abundance of Particulate Matter] which results in decreased expression of SDC1 mRNA (PMID 32780721)
- [Vehicle Emissions results in increased abundance of Particulate Matter] which results in increased expression of SDC2 mRNA (PMID 34429070)
- [Air Pollutants results in increased abundance of Particulate Matter] which results in increased expression of SDC3 mRNA (PMID 32579111)
- [Particulate Matter results in increased abundance of Nitrates] which results in increased expression of SDC4 mRNA (PMID 35964746)
- [Air Pollutants results in increased abundance of Particulate Matter] which results in increased expression of SDCBP mRNA (PMID 32579111)
- [SDCBP gene mutant form affects the susceptibility to Particulate Matter] which results in decreased expression of SDCBP mRNA (PMID 21222557, 21222557)
- [Particulate Matter results in increased abundance of Nitrates] which results in increased expression of SDF2 mRNA (PMID 35964746)
- [Particulate Matter results in increased abundance of Nitrates] which results in increased expression of SDF2L1 mRNA (PMID 35964746)
- [Particulate Matter results in increased abundance of Nitrates] which results in increased expression of SDHA mRNA (PMID 35964746)
- [Particulate Matter results in increased abundance of Nitrates] which results in increased expression of SDHAF2 mRNA (PMID 35964746)
- [Particulate Matter results in increased abundance of Nitrates] which results in increased expression of SDHC mRNA (PMID 35964746)
- [Air Pollutants results in increased abundance of Particulate Matter] which results in increased expression of SDK1 mRNA (PMID 32579111)
- [Particulate Matter results in increased abundance of Nitrates] which results in increased expression of SDR39U1 mRNA (PMID 35964746)
- [Air Pollutants results in increased abundance of Particulate Matter] which results in increased expression of SDSL mRNA (PMID 39002939)
- [Particulate Matter results in increased abundance of Nitrates] which results in increased expression of SEC11C mRNA (PMID 35964746)
- [Air Pollutants results in increased abundance of Particulate Matter] which results in increased expression of SEC14L1 mRNA (PMID 32579111)
- [Air Pollutants results in increased abundance of Particulate Matter] which results in increased expression of SEC16A mRNA (PMID 32579111)
- [Particulate Matter results in increased abundance of Nitrates] which results in increased expression of SEC22B mRNA (PMID 35964746)
- [Air Pollutants results in increased abundance of Particulate Matter] which results in increased expression of SEC22C mRNA (PMID 32579111)
- [Particulate Matter results in increased abundance of Nitrates] which results in increased expression of SEC24C mRNA (PMID 35964746)
- [Particulate Matter results in increased abundance of Nitrates] which results in increased expression of SEC31A mRNA (PMID 35964746)
- [Air Pollutants results in increased abundance of Particulate Matter] which results in increased expression of SEC61A1 mRNA (PMID 32579111)
- [Air Pollutants results in increased abundance of Particulate Matter] which results in decreased expression of SEC61B mRNA (PMID 29883952)
- [Vehicle Emissions results in increased abundance of Particulate Matter] which results in increased expression of SEL1L3 mRNA (PMID 34429070)
- [Air Pollutants results in increased abundance of Particulate Matter] which results in decreased expression of SELENBP1 mRNA (PMID 36008994)
- [Air Pollutants results in increased abundance of Particulate Matter] which results in increased expression of SELENOH mRNA (PMID 34356074)
- [Soot results in increased abundance of Particulate Matter] which results in increased expression of SELENOI mRNA (PMID 37981204)
- [Air Pollutants results in increased abundance of Particulate Matter] which results in decreased expression of SELENOS mRNA (PMID 34416640)
- [Air Pollutants results in increased abundance of Particulate Matter] which results in increased expression of SELENOW mRNA (PMID 36008994)
- [Particulate Matter results in increased abundance of Nitrates] which results in increased expression of SELENOW mRNA (PMID 35964746)
- [[Air Pollutants results in increased abundance of Particulate Matter] which co-treated with Ovalbumin] results in increased expression of SELL mRNA (PMID 32846909)
- [Particulate Matter results in increased abundance of Nitrates] which results in increased expression of SELL mRNA (PMID 35964746)
- [Particulate Matter results in increased abundance of Nitrates] which results in increased expression of SEM1 mRNA (PMID 35964746)
- [Air Pollutants results in increased abundance of Particulate Matter] which results in increased expression of SEMA3A mRNA (PMID 34356074)
- [Air Pollutants results in increased abundance of Particulate Matter] which results in increased expression of SEMA4B mRNA (PMID 32579111)
- [Air Pollutants results in increased abundance of Particulate Matter] which results in increased expression of SEMA4C mRNA (PMID 32579111)
- [Air Pollutants results in increased abundance of Particulate Matter] which results in increased expression of SEMA4D mRNA (PMID 32780721, 34356074)
- [Air Pollutants results in increased abundance of Particulate Matter] which results in increased expression of SEMA4F mRNA (PMID 32579111)
- [lipopolysaccharide, E coli O55-B5 co-treated with Particulate Matter] results in increased expression of SEMA4G mRNA (PMID 15522845)
- [Air Pollutants results in increased abundance of Particulate Matter] which results in increased expression of SEMA6A mRNA (PMID 32579111)
- [Soot results in increased abundance of Particulate Matter] which results in increased expression of SEMA6A mRNA (PMID 37981204)
- [Air Pollutants results in increased abundance of Particulate Matter] which results in increased expression of SEMA6B mRNA (PMID 32579111)
- [Air Pollutants results in increased abundance of Particulate Matter] which results in increased expression of SEMA6C mRNA (PMID 32579111)
- [Air Pollutants results in increased abundance of Particulate Matter] which results in increased expression of SEPSECS mRNA (PMID 29883952)
- [Particulate Matter results in increased abundance of Nitrates] which results in increased expression of SEPTIN11 mRNA (PMID 35964746)
- [Vehicle Emissions results in increased abundance of Particulate Matter] which results in increased expression of SEPTIN4 mRNA (PMID 34429070)
- [Particulate Matter results in increased abundance of Nitrates] which results in increased expression of SEPTIN7 mRNA (PMID 35964746)
- [Particulate Matter results in increased abundance of Nitrates] which results in increased expression of SERBP1 mRNA (PMID 35964746)
- [Particulate Matter results in increased abundance of Nitrates] which results in increased expression of SERINC5 mRNA (PMID 35964746)
- [Air Pollutants results in increased abundance of Particulate Matter] which results in increased expression of SERP1 mRNA (PMID 32579111)
- [Particulate Matter results in increased abundance of Nitrates] which results in increased expression of SERP1 mRNA (PMID 35964746)
- [SERP1 gene mutant form affects the susceptibility to Particulate Matter] which results in decreased expression of SERP1 mRNA (PMID 21222557, 21222557)
- [Vehicle Emissions results in increased abundance of Particulate Matter] which results in increased expression of SERPINA3K mRNA (PMID 34609516)
- [lipopolysaccharide, E coli O55-B5 co-treated with Particulate Matter] results in increased expression of SERPINA3M mRNA (PMID 15522845)
- [lipopolysaccharide, E coli O55-B5 co-treated with Particulate Matter] results in increased expression of SERPINA3N mRNA (PMID 15522845)
- [Air Pollutants results in increased abundance of Particulate Matter] which results in increased expression of SERPINA6 mRNA (PMID 29883952)
- [Air Pollutants results in increased abundance of Particulate Matter] which results in increased expression of SERPINB1A mRNA (PMID 32579111)
- [Particulate Matter results in increased abundance of Nitrates] which results in increased expression of SERPINB1A mRNA (PMID 35964746)
- [[Air Pollutants results in increased abundance of Particulate Matter] which co-treated with Ovalbumin] results in increased expression of SERPINB3A mRNA (PMID 32846909)
- [Air Pollutants results in increased abundance of Particulate Matter] which results in increased expression of SERPINB3A mRNA (PMID 32846909)
- [[Air Pollutants results in increased abundance of Particulate Matter] which co-treated with Ovalbumin] results in increased expression of SERPINB3B mRNA (PMID 32846909)
- [Air Pollutants results in increased abundance of Particulate Matter] which results in increased expression of SERPINB3B mRNA (PMID 32846909)
- [Air Pollutants results in increased abundance of Particulate Matter] which results in increased expression of SERPINB6A mRNA (PMID 32579111)
- [Particulate Matter results in increased abundance of Nitrates] which results in increased expression of SERPINB6A mRNA (PMID 35964746)
- [Air Pollutants results in increased abundance of Particulate Matter] which results in increased expression of SERPINB6C mRNA (PMID 29883952)
- [Air Pollutants results in increased abundance of Particulate Matter] which results in decreased expression of SERPINB8 mRNA (PMID 36008994)
- [Air Pollutants results in increased abundance of Particulate Matter] which results in increased expression of SERPINB9B mRNA (PMID 34356074)
- [Air Pollutants results in increased abundance of Particulate Matter] which results in increased expression of SERPINB9E mRNA (PMID 34356074)
- [Air Pollutants results in increased abundance of Particulate Matter] which results in decreased expression of SERPIND1 mRNA (PMID 29883952)
- [Air Pollutants results in increased abundance of Particulate Matter] which results in increased expression of SERPINE1 mRNA (PMID 36008994)
- SIRT1 protein affects the reaction [Particulate Matter results in increased expression of SERPINE1 protein] (PMID 22262770)
- TNF protein promotes the reaction [Particulate Matter results in increased expression of SERPINE1 mRNA] (PMID 21494547)
- TNF protein promotes the reaction [Particulate Matter results in increased expression of SERPINE1 protein] (PMID 21494547)
- [Air Pollutants results in increased abundance of Particulate Matter] which results in increased expression of SERPINH1 mRNA (PMID 34356074)
- [Air Pollutants results in increased abundance of Particulate Matter] which results in decreased expression of SERTAD4B mRNA (PMID 39002939)
- [Air Pollutants results in increased abundance of Particulate Matter] which results in decreased expression of SESN1 mRNA (PMID 36008994)
- [Air Pollutants results in increased abundance of Particulate Matter] which results in increased expression of SESN2 mRNA (PMID 36008994)
- [Particulate Matter results in increased abundance of Nitrates] which results in increased expression of SET mRNA (PMID 35964746)
- [Vehicle Emissions results in increased abundance of Particulate Matter] which results in decreased expression of SET mRNA (PMID 36246901)
- [Air Pollutants results in increased abundance of Particulate Matter] which results in increased expression of SETD1A mRNA (PMID 32579111)
- [Air Pollutants results in increased abundance of Particulate Matter] which results in increased expression of SETD1B mRNA (PMID 32579111)
- [Air Pollutants results in increased abundance of Particulate Matter] which results in increased expression of SETD5 mRNA (PMID 32579111)
- [Air Pollutants results in increased abundance of Particulate Matter] which results in increased expression of SEZ6L2 mRNA (PMID 32579111)
- [Particulate Matter results in increased abundance of Nitrates] which results in increased expression of SF3A1 mRNA (PMID 35964746)
- [Air Pollutants results in increased abundance of Particulate Matter] which results in increased expression of SF3A2 mRNA (PMID 32579111)
- [Particulate Matter results in increased abundance of Nitrates] which results in increased expression of SF3A2 mRNA (PMID 35964746)
- [Particulate Matter results in increased abundance of Nitrates] which results in increased expression of SF3A3 mRNA (PMID 35964746)
- [Particulate Matter results in increased abundance of Nitrates] which results in increased expression of SF3B3 mRNA (PMID 35964746)
- [Particulate Matter results in increased abundance of Nitrates] which results in increased expression of SF3B4 mRNA (PMID 35964746)
- [Particulate Matter results in increased abundance of Nitrates] which results in increased expression of SF3B5 mRNA (PMID 35964746)
- [Air Pollutants results in increased abundance of Particulate Matter] which results in increased expression of SF3B6 mRNA (PMID 32579111)
- [Particulate Matter results in increased abundance of Nitrates] which results in increased expression of SF3B6 mRNA (PMID 35964746)
- [Particulate Matter results in increased abundance of Nitrates] which results in increased expression of SFN mRNA (PMID 35964746)
- [Particulate Matter results in increased abundance of Nitrates] which results in increased expression of SFPQ mRNA (PMID 35964746)
- [Air Pollutants results in increased abundance of Particulate Matter] which results in decreased expression of SFRP1 mRNA (PMID 32780721)
- [Air Pollutants results in increased abundance of Particulate Matter] which results in increased expression of SFSWAP mRNA (PMID 32579111)
- Acetylcysteine affects the reaction [Particulate Matter affects the expression of SFTPA1 protein] (PMID 31449845)
- Acetylcysteine inhibits the reaction [[Air Pollutants, Occupational results in increased abundance of Particulate Matter] which results in decreased expression of SFTPB protein] (PMID 27208422)
- Acetylcysteine inhibits the reaction [Particulate Matter results in decreased expression of SFTPB protein] (PMID 27208422)
- [Air Pollutants, Occupational results in increased abundance of Particulate Matter] which results in decreased expression of SFTPB protein (PMID 27208422)
- chelex inhibits the reaction [[Air Pollutants, Occupational results in increased abundance of Particulate Matter] which results in decreased expression of SFTPB protein] (PMID 27208422)
- chelex inhibits the reaction [Particulate Matter results in decreased expression of SFTPB protein] (PMID 27208422)
- Acetylcysteine inhibits the reaction [[Air Pollutants, Occupational results in increased abundance of Particulate Matter] which results in decreased expression of SFTPC protein] (PMID 27208422)
- Acetylcysteine inhibits the reaction [Particulate Matter results in decreased expression of SFTPC protein] (PMID 27208422)
- [Air Pollutants, Occupational results in increased abundance of Particulate Matter] which results in decreased expression of SFTPC protein (PMID 27208422)
- chelex inhibits the reaction [Particulate Matter results in decreased expression of SFTPC protein] (PMID 27208422)
- [Air Pollutants results in increased abundance of Particulate Matter] which results in decreased expression of SFTPD mRNA (PMID 29883952)
- [Air Pollutants results in increased abundance of Particulate Matter] which results in increased expression of SFTPD mRNA (PMID 39002939)
- [Particulate Matter results in increased abundance of Nitrates] which results in increased expression of SFXN1 mRNA (PMID 35964746)
- [Air Pollutants results in increased abundance of Particulate Matter] which results in increased expression of SGCA mRNA (PMID 32780721)
- [Air Pollutants results in increased abundance of Particulate Matter] which results in increased expression of SGCG mRNA (PMID 32780721)
- [Particulate Matter results in increased abundance of Nitrates] which results in increased expression of SGF29 mRNA (PMID 35964746)
- [Vehicle Emissions results in increased abundance of Particulate Matter] which results in decreased expression of SGMS2 mRNA (PMID 36246901)
- [Air Pollutants results in increased abundance of Particulate Matter] which results in decreased expression of SGO1 mRNA (PMID 36008994)
- [Air Pollutants results in increased abundance of Particulate Matter] which results in decreased expression of SGSH mRNA (PMID 36008994)
- [Air Pollutants results in increased abundance of Particulate Matter] which results in increased expression of SGSM2 mRNA (PMID 32579111)
- [Air Pollutants results in increased abundance of Particulate Matter] which results in increased expression of SH2B1 mRNA (PMID 32579111)
- [Particulate Matter results in increased abundance of Nitrates] which results in increased expression of SH2B3 mRNA (PMID 35964746)
- [Air Pollutants results in increased abundance of Particulate Matter] which results in increased expression of SH2D7 mRNA (PMID 32579111)
- [Air Pollutants results in increased abundance of Particulate Matter] which results in increased expression of SH3BGR mRNA (PMID 32780721)
- [Particulate Matter results in increased abundance of Nitrates] which results in increased expression of SH3BGRL mRNA (PMID 35964746)
